# RBM43
Organism: Homo sapiens
Identifier: Q6ZSC3
Protein name: RNA-binding protein 43

Regulation collected from pathway and interaction resources:
AR (Androgen receptor) regulates transcription of RBM43 [HTRIdb; PMID 20610535]

Intercellular roles and location: intracellular